Dgat2 (MGI:MGI:1915050)
GO-CAM causal activity model. Organism: Mus musculus.

Annotated activities:
- Dgat2 has 2-acylglycerol O-acyltransferase activity [PMID 12077311]
- Dgat2 has diacylglycerol O-acyltransferase activity [PMID 11481335]
- Dgat2 acts causally upstream of or within triglyceride biosynthetic process [PMID 11481335]
Other statements:
- Dgat2 (located in endoplasmic reticulum) [PMID 24953780]
- Dgat2 (located in membrane) [PMID 11481335]
- Dgat2 (located in membrane) [PMID 12077311]